# nucleobase:cation symporter-2, NCS2 family
KEGG ortholog K03458
Symbol: TC.NCS2

[Functional classification]
* KEGG Orthology (KO) > Not Included in Pathway or Brite > Unclassified: signaling and cellular processes > Transport

[Cross-references]
* COG: COG2233
* TC: 2.A.40
